Organism: Thiobacillus denitrificans (strain ATCC 25259 / T1)

Sub-pathway: L-glutamate 5-semialdehyde from L-glutamate
Step 1 of 2: Glutamate 5-kinase, gene proB (Tbd_1120), UniProt Q3SJS7, EC 2.7.2.11
  L-glutamate + ATP = L-glutamyl 5-phosphate + ADP [RHEA:14877]
  Location: Cytoplasm
  Function: Catalyzes the transfer of a phosphate group to glutamate to form L-glutamate 5-phosphate.
  Evidence for the pathway: by sequence model
Step 2 of 2: Gamma-glutamyl phosphate reductase, gene proA (Tbd_2442), UniProt Q3SG61, EC 1.2.1.41
  L-glutamate 5-semialdehyde + phosphate + NADP(+) = L-glutamyl 5-phosphate + NADPH + H(+) [RHEA:19541]
  Location: Cytoplasm
  Evidence for the pathway: by sequence model

Pathway: L-proline biosynthesis (amino-acid biosynthesis) in Thiobacillus denitrificans (strain ATCC 25259 / T1).
